bridging integrator 2
KEGG ortholog K20119
Symbol: BIN2

Functional classification:
* KEGG Orthology (KO) > Brite Hierarchies > Protein families: genetic information processing > Membrane trafficking
* Membrane trafficking > Endocytosis > Bin/Amphiphysin/Rvs (BAR) family proteins > N-BAR proteins

Genes in model organisms:
* Homo sapiens (human): BIN2
* Mus musculus (house mouse): Bin2
* Rattus norvegicus (rat): Bin2
* Danio rerio (zebrafish): bin2b, bin2a

References:
* Sanchez-Barrena MJ et al. Bin2 is a membrane sculpting N-BAR protein that influences leucocyte podosomes, motility and phagocytosis. PLoS One 7:e52401 (2012) doi:10.1371/journal.pone.0052401
